Protein: skb15
Species: Schizosaccharomyces pombe
Database: Gene Ontology annotations (PomBase)
Regulator gene: SPCC16C4.08c, p21-activated protein kinase inhibitor Skb15

Repressed targets (1):
- shk1 (SPBC1604.14c), PAK-like kinase Shk1: target of protein kinase inhibitor activity, mutant phenotype, PMID 11389855
